Curated chemical-gene interactions, Comparative Toxicogenomics Database
Organism: Rattus norvegicus

Interactions in context:
- the compound inhibits the reaction [AGT protein results in increased expression of HPSE mRNA] (PMID 19429930)
- the compound inhibits the reaction [AGT protein results in increased expression of HPSE protein] (PMID 19429930)
- the compound inhibits the reaction [Doxorubicin results in increased expression of HAVCR1 mRNA] (PMID 19225054)
- the compound inhibits the reaction [Doxorubicin results in increased expression of HAVCR1 protein] (PMID 19225054)

Compound: Angiotensin II Type 1 Receptor Blockers (MeSH D047228)
